# RGS2 (regulator of G protein signaling 2)

Organism: Homo sapiens
Source: PhosphoSitePlus regulatory sites

Modified sites with a known effect (3):
- S3 phosphorylation: _____MQsAMFLAVQ | function: protein stabilization; molecular association, regulation | protein binding: FBXO44 (disrupted) | PMID 33008920
- S46 phosphorylation: KDWKTRLsYFLQNSS | function: activity, induced; molecular association, regulation; intracellular localization | protein binding: G-alpha i3 (induced) | note: RGS2 phosphorylation increases G-alpha GTPase activity, and association with membrane fraction.  ; inhibits CPA-induced hydrolysis | PMID 14608379; 24777815
- S64 phosphorylation: KPKTGKKsKQQAFIK | function: activity, induced; molecular association, regulation; intracellular localization | protein binding: G-alpha i3 (induced) | note: RGS2 phosphorylation increases G-alpha GTPase activity, and association with membrane fraction.  ; inhibits CPA-induced hydrolysis | PMID 14608379; 24777815

Protein type: GAP; GAP, RGS
UniProt: P41220
